Type: phenotype
Organism: Homo sapiens

Curated causal relations that act on it:
GATA2 (Endothelial transcription factor GATA-2) up-regulates the activity of [this phenotype] (indirect).
  Evidence (PMID 25801432; Mus musculus, mast cell): We have identified GATA2 as an essential transcription factor in differentiation of newly identified common basophil and mast cell progenitors into basophils and mast cells. ll differentiation and maintenance

CEBPA (CCAAT/enhancer-binding protein alpha) down-regulates the activity of [this phenotype] (indirect).
  Evidence (PMID 23990620; Mus musculus, hematopoietic stem cell): Notably, enforced overexpression of C/EBP-α in BMCPs results in exclusive differentiation into basophils, whereas conditional deletion of C/EBP-α in these same cells promotes mast cell differentiation,1 suggesting that C/EBP-α is an essential "switch factor" for basophil lineage choice

Regulated entity: Mast-Cell_diff
Identifier: SIGNOR-PH117